iSF_1195: Murein Recycling
Organism: Shigella flexneri 2a str. 301
38 reactions and 29 genes.

- D-Alanyl-D-alanine + H2O -> 2 D-Alanine in the cytosol. D-alanine-D-alanine dipeptidase (EC 3.4.13.22), encoded by ddpX.
- H2O + Two disacharide linked murein units, tripeptide crosslinked tetrapeptide (A2pm->D-ala) (middle of chain) -> Two linked disacharide tetrapeptide and tripeptide murein units (uncrosslinked, middle of chain) in the periplasm. Murein D,D-endopeptidase (murein3px4p) (periplasm), encoded by dacB or mepA or pbpG.
- Two linked disacharide tetrapeptide and tripeptide murein units (uncrosslinked, middle of chain) -> N-Acetyl-D-glucosamine(anhydrous)N-Acetylmuramyl-tripeptide + N-Acetyl-D-glucosamine(anhydrous)N-Acetylmuramyl-tetrapeptide in the periplasm. Murein lytic transglycosylase (murein4p3p) (periplasm), encoded by mltE or yfhD or mltC or slt or mltA or mltB.
- N-Acetyl-D-glucosamine(anhydrous)N-Acetylmuramyl-tripeptide + H2O -> L-alanine-D-glutamate-meso-2,6-diaminoheptanedioate + N-Acetyl-D-glucosamine(anhydrous)N-Acetylmuramic acid in the periplasm. N-Acetyl-D-glucosamine(anhydrous)N-Acetylmuramyl-tripeptide amidase (periplasm), encoded by amiA or SF2828 or amiB.
- L-alanine-D-glutamate-meso-2,6-diaminoheptanedioate [periplasm] + ATP [cytosol] + H2O [cytosol] -> L-alanine-D-glutamate-meso-2,6-diaminoheptanedioate [cytosol] + ADP [cytosol] + H+ [cytosol] + Phosphate [cytosol]. Tripeptide (LalaDgluMdap) transport via ABC system (periplasm), encoded by SF1841 and oppB and oppC and oppD and oppF.
- L-alanine-D-glutamate-meso-2,6-diaminoheptanedioate + H2O -> Meso-2,6-Diaminoheptanedioate + L-alanine-D-glutamate in the cytosol. L-alanyl-gamma-D-glutamyl-meso-diaminopimelate hydrolase, encoded by ycjI.
- L-alanine-D-glutamate <-> L-alanine-L-glutamate in the cytosol. L-alanyl-gamma-glutamate epimerase (EC 5.1.1.20), encoded by ycjG.
- L-alanine-L-glutamate + H2O -> L-Alanine + L-Glutamate in the cytosol. L-alanyl-gamma-L-glutamate peptidase (EC 3.4.13.18), encoded by pepD.
- L-alanine-D-glutamate-meso-2,6-diaminoheptanedioate + ATP + UDP-N-acetylmuramate -> ADP + H+ + Phosphate + UDP-N-acetylmuramoyl-L-alanyl-D-gamma-glutamyl-meso-2,6-diaminopimelate in the cytosol. UDP-N-acetylmuramate:L-alanyl-gamma-D-glutamyl-meso-diaminopimelate ligase, encoded by yjfG.
- N-Acetyl-D-glucosamine(anhydrous)N-Acetylmuramic acid [periplasm] + H+ [periplasm] -> N-Acetyl-D-glucosamine(anhydrous)N-Acetylmuramic acid [cytosol] + H+ [cytosol]. GlcNAc-anhMurNAc transport in via proton symport (periplasm), encoded by ampG.
- N-Acetyl-D-glucosamine(anhydrous)N-Acetylmuramic acid + H2O -> N-Acetyl-D-glucosamine + 1,6-anhydrous-N-Acetylmuramate in the cytosol. N-Acetyl-D-glucosamine(anhydrous)N-Acetylmuramyl beta -1,4-N-acetylglucosaminidase, encoded by ycfO.
- N-Acetyl-D-glucosamine + ATP -> N-Acetyl-D-glucosamine 6-phosphate + ADP + H+ in the cytosol. N-acetylglucosamine kinase (EC 2.7.1.59), encoded by ycfX.
- 1,6-anhydrous-N-Acetylmuramate + ATP + H2O -> N-acetylmuramate 6-phosphate + ADP + H+ in the cytosol. 1,6-anhydrous-N-Acetylmuramate kinase, encoded by anmK.
- N-Acetyl-D-glucosamine(anhydrous)N-Acetylmuramyl-tripeptide [periplasm] + H+ [periplasm] -> N-Acetyl-D-glucosamine(anhydrous)N-Acetylmuramyl-tripeptide [cytosol] + H+ [cytosol]. GlcNAc-anhMurNAc tripeptide transport in via proton symport (periplasm), encoded by ampG.
- N-Acetyl-D-glucosamine(anhydrous)N-Acetylmuramyl-tripeptide + H2O -> L-alanine-D-glutamate-meso-2,6-diaminoheptanedioate + N-Acetyl-D-glucosamine(anhydrous)N-Acetylmuramic acid in the cytosol. N-Acetyl-D-glucosamine(anhydrous)N-Acetylmuramyl-tripeptide amidase, encoded by ampD.
- N-Acetyl-D-glucosamine(anhydrous)N-Acetylmuramyl-tripeptide + H2O -> N-Acetyl-D-glucosamine + 1,6-anhydrous-N-Acetylmuramyl-tripeptide in the cytosol. N-Acetyl-D-glucosamine(anhydrous)N-Acetylmuramyl-tripeptide beta -1,4-N-acetylglucosaminidase, encoded by ycfO.
- 1,6-anhydrous-N-Acetylmuramyl-tripeptide + H2O -> L-alanine-D-glutamate-meso-2,6-diaminoheptanedioate + 1,6-anhydrous-N-Acetylmuramate in the cytosol. Anhydrous-N-Acetylmuramyl-tripeptide amidase, encoded by ampD.
- N-Acetyl-D-glucosamine(anhydrous)N-Acetylmuramyl-tetrapeptide + H2O -> L-alanine-D-glutamate-meso-2,6-diaminoheptanedioate-D-alanine + N-Acetyl-D-glucosamine(anhydrous)N-Acetylmuramic acid in the periplasm. N-Acetyl-D-glucosamine(anhydrous)N-Acetylmuramyl-tetrapeptide amidase (periplasm), encoded by amiA or SF2828 or amiB.
- L-alanine-D-glutamate-meso-2,6-diaminoheptanedioate-D-alanine + H2O -> L-alanine-D-glutamate-meso-2,6-diaminoheptanedioate + D-Alanine in the periplasm. Tetrapeptide L,D-carboxypeptidase (periplasm), no gene assigned.
- L-alanine-D-glutamate-meso-2,6-diaminoheptanedioate-D-alanine [periplasm] + ATP [cytosol] + H2O [cytosol] -> L-alanine-D-glutamate-meso-2,6-diaminoheptanedioate-D-alanine [cytosol] + ADP [cytosol] + H+ [cytosol] + Phosphate [cytosol]. Tetrapeptide (LalaDgluMdapDala) transport via ABC system (periplasm), encoded by oppA and oppB and oppC and oppD and oppF.
- L-alanine-D-glutamate-meso-2,6-diaminoheptanedioate-D-alanine + H2O -> L-alanine-D-glutamate-meso-2,6-diaminoheptanedioate + D-Alanine in the cytosol. Tetrapeptide L,D-carboxypeptidase, encoded by ldcA.
- L-alanine-D-glutamate-meso-2,6-diaminoheptanedioate-D-alanine + ATP + UDP-N-acetylmuramate -> ADP + H+ + Phosphate + UDP-N-acetylmuramoyl-L-alanyl-D-gamma-glutamyl-meso-2,6-diaminopimelate-D-alanine in the cytosol. UDP-N-acetylmuramate:L-alanyl-gamma-D-glutamyl-meso-diaminopimelate-D-alanine ligase, encoded by yjfG.
- H2O + UDP-N-acetylmuramoyl-L-alanyl-D-gamma-glutamyl-meso-2,6-diaminopimelate-D-alanine -> D-Alanine + UDP-N-acetylmuramoyl-L-alanyl-D-gamma-glutamyl-meso-2,6-diaminopimelate in the cytosol. UDP-N-acetylmuramoyl-L-alanyl-D-gamma-glutamyl-meso-2,6-diaminopimelate-D-alanine L,D-carboxypeptidase, encoded by ldcA.
- N-Acetyl-D-glucosamine(anhydrous)N-Acetylmuramyl-tetrapeptide + H2O -> D-Alanine + N-Acetyl-D-glucosamine(anhydrous)N-Acetylmuramyl-tripeptide in the periplasm. N-Acetyl-D-glucosamine(anhydrous)N-Acetylmuramyl-tetrapeptide L,D-carboxypeptidase (periplasmic), no gene assigned.
- N-Acetyl-D-glucosamine(anhydrous)N-Acetylmuramyl-tetrapeptide [periplasm] + H+ [periplasm] -> N-Acetyl-D-glucosamine(anhydrous)N-Acetylmuramyl-tetrapeptide [cytosol] + H+ [cytosol]. GlcNAc-anhMurNAc tetrapeptide transport in via proton symport (periplasm), encoded by ampG.
- N-Acetyl-D-glucosamine(anhydrous)N-Acetylmuramyl-tetrapeptide + H2O -> L-alanine-D-glutamate-meso-2,6-diaminoheptanedioate-D-alanine + N-Acetyl-D-glucosamine(anhydrous)N-Acetylmuramic acid in the cytosol. N-Acetyl-D-glucosamine(anhydrous)N-Acetylmuramyl-tetrapeptide amidase, encoded by ampD.
- N-Acetyl-D-glucosamine(anhydrous)N-Acetylmuramyl-tetrapeptide + H2O -> D-Alanine + N-Acetyl-D-glucosamine(anhydrous)N-Acetylmuramyl-tripeptide in the cytosol. N-Acetyl-D-glucosamine(anhydrous)N-Acetylmuramyl-tetrapeptide L,D-carboxypeptidase, encoded by ldcA.
- N-Acetyl-D-glucosamine(anhydrous)N-Acetylmuramyl-tetrapeptide + H2O -> N-Acetyl-D-glucosamine + 1,6-anhydrous-N-Acetylmuramyl-tetrapeptide in the cytosol. N-Acetyl-D-glucosamine(anhydrous)N-Acetylmuramyl-tetrapeptide beta -1,4-N-acetylglucosaminidase, encoded by ycfO.
- 1,6-anhydrous-N-Acetylmuramyl-tetrapeptide + H2O -> L-alanine-D-glutamate-meso-2,6-diaminoheptanedioate-D-alanine + 1,6-anhydrous-N-Acetylmuramate in the cytosol. Anhydrous-N-Acetylmuramyl-tetrapeptide amidase, encoded by ampD.
- 1,6-anhydrous-N-Acetylmuramyl-tetrapeptide + H2O -> D-Alanine + 1,6-anhydrous-N-Acetylmuramyl-tripeptide in the cytosol. Anhydrous-N-Acetylmuramyl-tetrapeptide L,D-carboxypeptidase, encoded by ldcA.
- H2O + Two disacharide linked murein units, pentapeptide crosslinked tetrapeptide (A2pm->D-ala) (middle of chain) -> Two linked disacharide pentapeptide and tetrapeptide murein units (uncrosslinked, middle of chain) in the periplasm. Murein D,D-endopeptidase (murein5px4p) (periplasm), encoded by dacB or mepA or pbpG.
- H2O + Three disacharide linked murein units (tetrapeptide crosslinked tetrapeptide (A2pm->D-ala) & tetrapeptide corsslinked tetrapeptide (A2pm->D-ala)) (middle of chain) -> Three disacharide linked murein units (tetrapeptide crosslinked tetrapeptide (A2pm->D-ala), one uncrosslinked tetrapaptide) (middle of chain) in the periplasm. Murein D,D-endopeptidase (murein4px4px4p) (periplasm), encoded by dacB or mepA or pbpG.
- Three disacharide linked murein units (tetrapeptide crosslinked tetrapeptide (A2pm->D-ala), one uncrosslinked tetrapaptide) (middle of chain) -> N-Acetyl-D-glucosamine(anhydrous)N-Acetylmuramyl-tetrapeptide + Two disacharide linked murein units, tetrapeptide corsslinked tetrapeptide (A2pm->D-ala) (middle of chain) in the periplasm. Murein lytic transglycosylase (murein4px4p4p) (periplasm), encoded by mltB or mltE or mltC or yfhD or slt or mltA.
- H2O + Two disacharide linked murein units, tetrapeptide corsslinked tetrapeptide (A2pm->D-ala) (middle of chain) -> Two linked disacharide tetrapeptide murein units (uncrosslinked, middle of chain) in the periplasm. Murein D,D-endopeptidase (murein4px4p) (periplasm), encoded by dacB or mepA or pbpG.
- Two linked disacharide tetrapeptide murein units (uncrosslinked, middle of chain) -> 2 N-Acetyl-D-glucosamine(anhydrous)N-Acetylmuramyl-tetrapeptide in the periplasm. Murein lytic transglycosylase (murein4p4p) (periplasm), encoded by yfhD or mltC or slt or mltA or mltB or mltE.
- H2O + Two disacharide linked murein units, tripeptide crosslinked tripeptide (A2pm->A2pm) (middle of chain) -> Two linked disacharide tripeptide murein units (uncrosslinked, middle of chain) in the periplasm. Murein L,D-endopeptidase (murein3px3p) (periplasm), no gene assigned.
- Two linked disacharide tripeptide murein units (uncrosslinked, middle of chain) -> 2 N-Acetyl-D-glucosamine(anhydrous)N-Acetylmuramyl-tripeptide in the periplasm. Murein lytic transglycosylase (murein3p3p) (periplasm), encoded by mltE or mltC or yfhD or slt or mltA or mltB.
- H2O + Two disacharide linked murein units, pentapeptide corsslinked tripeptide (A2pm->A2pm) (middle of chain) -> Two linked disacharide pentapeptide and tripeptide murein units (uncrosslinked, middle of chain) in the periplasm. Murein L,D-endopeptidase (murein5px3p) (periplasm), no gene assigned.